# CREG1
Organism: Homo sapiens
Identifier: O75629
Protein name: Protein CREG1

Regulation collected from pathway and interaction resources:
- FOXP3 (Forkhead box protein P3) regulates transcription of CREG1 [HTRIdb; PMID 20554955]
- Transcription factors without a cited paper, each regulates transcription of CREG1: E2F4 [PAZAR, RegNetwork, TRED, DoRothEA confidence A]
- hsa-miR-31 targets the mRNA of CREG1 [miRTarBase; PMID 23518389]
- Binding partners, no direction known: IGF2R [BioGRID, HINT, HPRD; PMID 12934103, 33961781]; TBP [HPRD, SPIKE; PMID 9710587, 16713569]

Intercellular roles and location: ecm, extracellular, intracellular, secreted